tyrosine N-monooxygenase
EC 1.14.14.36
Class: Oxidoreductases > Acting on paired donors, with incorporation or reduction of molecular oxygen > With reduced flavin or flavoprotein as one donor, and incorporation of one atom of oxygen into the other donor
Systematic name: L-tyrosine,[reduced NADPH---hemoprotein reductase]:oxygen oxidoreductase (N-hydroxylating)
Also called: tyrosine N-hydroxylase; CYP79A1

## Reaction
  L-tyrosine + 2 O2 + 2 [reduced NADPH---hemoprotein reductase] = (E)-[4-hydroxyphenylacetaldehyde oxime] + 2 [oxidized NADPH---hemoprotein reductase] + CO2 + 3 H2O (overall reaction)
  (1a) L-tyrosine + O2 + [reduced NADPH---hemoprotein reductase] = N-hydroxy-L-tyrosine + [oxidized NADPH---hemoprotein reductase] + H2O
  (1b) N-hydroxy-L-tyrosine + O2 + [reduced NADPH---hemoprotein reductase] = N,N-dihydroxy-L-tyrosine + [oxidized NADPH---hemoprotein reductase] + H2O
  (1c) N,N-dihydroxy-L-tyrosine = (E)-[4-hydroxyphenylacetaldehyde oxime] + CO2 + H2O

## Reactions in KEGG
  L-Tyrosine + 2 Oxygen + 2 [Reduced NADPH---hemoprotein reductase] <=> (E)-4-Hydroxyphenylacetaldehyde oxime + 2 [Oxidized NADPH---hemoprotein reductase] + 3 H2O + CO2 (R10671)
  L-Tyrosine + Oxygen + [Reduced NADPH---hemoprotein reductase] <=> N-Hydroxy-L-tyrosine + [Oxidized NADPH---hemoprotein reductase] + H2O (R00730)
  N-Hydroxy-L-tyrosine + Oxygen + [Reduced NADPH---hemoprotein reductase] <=> N,N-Dihydroxy-L-tyrosine + [Oxidized NADPH---hemoprotein reductase] + H2O (R04460)
  N,N-Dihydroxy-L-tyrosine <=> (E)-4-Hydroxyphenylacetaldehyde oxime + CO2 + H2O (R07190)

## Substrates
  L-tyrosine; O2; [reduced NADPH---hemoprotein reductase]; N-hydroxy-L-tyrosine; N,N-dihydroxy-L-tyrosine

## Products
  (E)-[4-hydroxyphenylacetaldehyde oxime]; [oxidized NADPH---hemoprotein reductase]; CO2; H2O; N-hydroxy-L-tyrosine; N,N-dihydroxy-L-tyrosine

## Pathways
  Cyanoamino acid metabolism (map00460)
  Glucosinolate biosynthesis (map00966)
  Metabolic pathways (map01100)
  Biosynthesis of secondary metabolites (map01110)

## Comment
  A cytochrome P-450 (heme-thiolate) protein. The enzyme from Sorghum is involved in the biosynthesis of the cyanogenic glucoside dhurrin. In Sinapis alba (white mustard) the enzyme is involved in the biosynthesis of the glucosinolate sinalbin.

## Orthologs
  tyrosine N-monooxygenase (CYP79A1, K13027)
  tyrosine N-monooxygenase (CYP79E1_2, K20785)

## History
  EC 1.14.14.36 created 1992 as EC 1.14.13.41, modified 2001, modified 2005, transferred 2016 to EC 1.14.14.36

## References
  Halkier BA and Moller BL. The biosynthesis of cyanogenic glucosides in higher plants. Identification of three hydroxylation steps in the biosynthesis of dhurrin in Sorghum bicolor (L.) Moench and the involvement of 1-ACI-nitro-2-(p-hydroxyphenyl)ethane as an intermediate. J Biol Chem 265:21114-21 (1990) PMID:2250015
  Sibbesen O et al. Cytochrome P-450TYR is a multifunctional heme-thiolate enzyme catalyzing the conversion of L-tyrosine to p-hydroxyphenylacetaldehyde oxime in the biosynthesis of the cyanogenic glucoside dhurrin in Sorghum bicolor (L.) Moench. J Biol Chem 270:3506-11 (1995) PMID:7876084
  Bennett RN et al. Involvement of Cytochrome P450 in Glucosinolate Biosynthesis in White Mustard (A Biochemical Anomaly). Plant Physiol 114:1283-1291 (1997) PMID:12223771
  Kahn RA et al. Substrate specificity of the cytochrome P450 enzymes CYP79A1 and CYP71E1 involved in the biosynthesis of the cyanogenic glucoside dhurrin in Sorghum bicolor (L.) Moench. Arch Biochem Biophys 363:9-18 (1999) PMID:10049494
  Bak S et al. Transgenic tobacco and Arabidopsis plants expressing the two multifunctional sorghum cytochrome P450 enzymes, CYP79A1 and CYP71E1, are cyanogenic and accumulate metabolites derived from intermediates in Dhurrin biosynthesis. Plant Physiol 123:1437-48 (2000) PMID:10938360
  Nielsen JS and Moller BL. Cloning and expression of cytochrome P450 enzymes catalyzing the conversion of tyrosine to p-hydroxyphenylacetaldoxime in the biosynthesis of cyanogenic glucosides in Triglochin maritima. Plant Physiol 122:1311-21 (2000) PMID:10759528
  Busk PK and Moller BL. Dhurrin synthesis in sorghum is regulated at the transcriptional level and induced by nitrogen fertilization in older plants. Plant Physiol 129:1222-31 (2002) PMID:12114576
  Kristensen C et al. Metabolic engineering of dhurrin in transgenic Arabidopsis plants with marginal inadvertent effects on the metabolome and transcriptome. Proc Natl Acad Sci U S A 102:1779-84 (2005) PMID:15665094
  Clausen M et al. The bifurcation of the cyanogenic glucoside and glucosinolate biosynthetic pathways. Plant J 84:558-73 (2015) PMID:26361733
